ygiN
Escherichia coli K-12 MG1655, RegulonDB 14.5

Location: 3173142-3173456, forward strand
Promoter sequences: the transcription start is the capital letter

Genes in order:
1. ygiN (b3029): putative quinol monooxygenase YgiN

Transcription units:
- ygiN; repressed by Nac. Weak evidence.
